Ablating androgen biosynthesis as a novel treatment option for metastatic castrate-resistant prostate cancer
Contemporary agents in the management of metastatic castration-resistant prostate cancer. Anil Kapoor, et al. Can Urol Assoc J. 2016 Nov-Dec;10(11-12):E414-E423. PMC5167603, F2

Ablating androgen biosynthesis as a novel treatment option for metastatic castrate-resistant prostate cancer. Androgens are synthesized from cholesterol through multiple enzymatic reactions within adrenal and testicular tissues. Cytochrome p450c17 (CYP17), an ER-localized enzyme expressed in both the testes and adrenal glands, plays a critical role in the androgen biosynthesis pathway. CYP17 catalyzes two critical steps through its 17α-hydroxylase and C17,20-lyase activities. The 17α-hydroxylase activity of CYP17 converts pregnenolone to 17α-pregnenolone and progesterone to 17α-progesterone. The C17,20-lyase activity of CYP17 converts 17α-hydroxypregnenolone to dehydroepiandrosterone (DHEA) and 17α-hydroxyprogesterone to androstenedione, which are subsequently converted to testosterone and/or 5α-dihydrotestosterone (DHT) by other steroidogenic enzymes. Abiraterone is a novel CYP17 inhibitor that acts to inhibit its 17α-hydroxylase and/or C17,20-lyase activities.

Possible Homo sapiens genes, matched automatically to the figure's text: CYP11A1, CYP11B1, CYP11B2, HSD3B1, CYP17A1, CRCP, CYTL1, HSD17B1, SRD5A1
